superpathway of acetoin and butanediol biosynthesis

Organism: Saccharomyces cerevisiae S288C
Source: YeastPathways SGD 22.5

Reaction steps:
[acetoin biosynthesis]
1. H+ + 2 pyruvate => (S)-2-acetolactate + CO2 (EC 2.2.1.6; ACETOLACTSYN-RXN)
   enzyme: acetolactate synthase, encoded by ILV2 (YMR108W) + ILV6 (YCL009C)
2. (S)-2-acetolactate + an oxidized electron carrier + H+ => diacetyl + CO2 + a reduced two electron carrier (RXN-6081; spontaneous)
3. diacetyl + NADH + H+ => acetoin + NAD+ (EC 1.1.1; ACETOINDEHYDROG-RXN)
[pyruvate fermentation to acetoin III]
4. H+ + pyruvate => acetaldehyde + CO2 (EC 4.1.1.1; RXN-6161)
   enzyme: pyruvate decarboxylase, encoded by PDC5 (YLR134W); evidence: experimental, PMID 10234824
   enzyme: pyruvate carboxy-lyase, encoded by PDC1 (YLR044C); evidence: experimental, PMID 8828822. Note: PDC1 is one of five 2-oxo acid decarboxylases (PDC1, PDC5, PDC6, ARO10, and THI3) involved in amino acid catabolism in yeast via pathways known as the Ehrlich pathways. In these pathways, the amino acids are first transaminated to the corresponding 2-oxo acids, which are then decarboxylated by one or more of these decarboxylases to aldehydes. The aldehydes, in turn, are converted to alcohols, collectively known as fusel alcohols [PMID 12499363]. It was shown that either one of these 5 decarboxylases is sufficient to allow the catabolism of L-isoleucine to 2-methylbutanol [PMID 10753893].
   enzyme: pyruvate carboxy-lyase, encoded by PDC6 (YGR087C); evidence: experimental, PMID 1744053
5. 2 acetaldehyde => acetoin (RXN3O-470)
   enzyme: acetoin synthase, encoded by PDC6 (YGR087C), PDC5 (YLR134W), PDC1 (YLR044C); evidence: experimental, PMID 6383467
6. H+ + pyruvate + acetaldehyde => acetoin + CO2 (RXN0-2022)
   enzyme: pyruvate decarboxylase, encoded by PDC6 (YGR087C), PDC5 (YLR134W), PDC1 (YLR044C); evidence: experimental, PMID 6383467
[butanediol biosynthesis]
7. (R)-acetoin + NADH + H+ <=> NAD+ + (R,R)-2,3-butanediol (EC 1.1.1.4; RR-BUTANEDIOL-DEHYDROGENASE-RXN)
   enzyme: (R,R)-butanediol dehydrogenase, encoded by BDH1 (YAL060W); cofactors: Zn2+; Km (R)-acetoin 4500 µM, (R,R)-2,3-butanediol 14000 µM; evidence: experimental, PMID 10938079, 2222122

Genes (6): ILV2, ILV6, PDC5, PDC1, PDC6, BDH1

Identifier: PWY3O-981
Synonyms: superpathway of acetoin and butanediol fermentation; superpathway of acetoin and butylene glycol fermentation
Pathway class: Fermentation
Sub-pathways: acetoin biosynthesis; pyruvate fermentation to acetoin III; butanediol biosynthesis
Linked pathways: pyruvate -> superpathway of glucose fermentation -> glycolysis I (from glucose 6-phosphate)
Evidence: experimental
References: PMID 16535224, 10938079, 2404950, 6383467, 2180695

Summary:
Many yeast and bacterial species ferment pyruvate to 2,3-butanediol via the intermediate, acetoin. Although acetoin is a flavorless compound, it is a precursor to some off-odor compounds, such as diacetyl, which can be unfavorable in beer and wine. Acetoin and 2,3-butanediol are both by-products of alcoholic fermentation by S. cerevisiae and other wine yeasts. Acetoin production during alcoholic fermentation depends on the yeast strain and other variables such as substrate and temperature (as reported in [PMID 16535224]). Wine yeasts with high fermentation power generally produce low acetoin levels and large amounts of ethanol and higher alcohols (alcohols with more than 2 carbons) (as reported in [PMID 16535224]).
